MNXR120782: mycolipanoate synthase

Reaction: 3 (S)-methylmalonyl-CoA + a holo mycolipanoic acid synthase + a long-chain fatty acyl-CoA + 6 NADPH = 3 CO2 + a mycolipanoyl-[mycolipanoic acid synthase] + 6 NADP(+) + 4 CoA + 3 H2O
Not balanced or not checked.
Compounds:
- (S)-methylmalonyl-CoA (MNXM1107904; chebi:57327), C25H35N7O19P3S, charge -5, SMILES C[C@@H](C(=O)[O-])C(=O)SCCNC(=O)CCNC(=O)[C@H](O)C(C)(C)COP(=O)([O-])OP(=O)([O-])OC[C@H]1O[C@@H](N2C=NC3=C2N=CN=C3N)[C@H](O)[C@@H]1OP(=O)([O-])[O-]
- a holo mycolipanoic acid synthase (MNXM162917; metacycM:MSL3), C14H25N3O8PS*2, charge -1, SMILES [*]N[C@@H](COP(=O)([O-])OCC(C)(C)[C@@H](O)C(=O)NCCC(=O)NCCS)C([*])=O
- a long-chain fatty acyl-CoA (MNXM734221; metacycM:Long-Chain-Acyl-CoAs), C34H55N7O17P3S*, charge -4, SMILES [*]CCCCCCCCCCCCC(=O)SCCNC(=O)CCNC(=O)[C@H](O)C(C)(C)COP(=O)([O-])OP(=O)([O-])OC[C@H]1O[C@@H](N2C=NC3=C2N=CN=C3N)[C@H](O)[C@@H]1OP(=O)([O-])[O-]
- NADPH (MNXM738702; chebi:57783), C21H26N7O17P3, charge -4, SMILES NC(=O)C1=CN([C@@H]2O[C@H](COP(=O)([O-])OP(=O)([O-])OC[C@H]3O[C@@H](N4C=NC5=C4N=CN=C5N)[C@H](OP(=O)([O-])[O-])[C@@H]3O)[C@@H](O)[C@H]2O)C=CC1
- CO2 (MNXM13; chebi:16526), CO2, charge 0, SMILES O=C=O
- a mycolipanoyl-[mycolipanoic acid synthase] (MNXM164472; metacycM:Mycolipanoyl-MSL3), C40H74N3O9PS*3, charge -1, SMILES [*]CCCCCCCCCCCCCCCCC[C@H](C)C[C@H](C)C[C@H](C)C(=O)SCCNC(=O)CCNC(=O)[C@H](O)C(C)(C)COP(=O)([O-])OC[C@H](N[*])C([*])=O
- NADP(+) (MNXM5; chebi:58349), C21H25N7O17P3, charge -3, SMILES NC(=O)C1=CC=C[N+]([C@@H]2O[C@H](COP(=O)([O-])OP(=O)([O-])OC[C@H]3O[C@@H](N4C=NC5=C4N=CN=C5N)[C@H](OP(=O)([O-])[O-])[C@@H]3O)[C@@H](O)[C@H]2O)=C1
- CoA (MNXM727276; chebi:57287), C21H32N7O16P3S, charge -4, SMILES CC(C)(COP(=O)([O-])OP(=O)([O-])OC[C@H]1O[C@@H](N2C=NC3=C2N=CN=C3N)[C@H](O)[C@@H]1OP(=O)([O-])[O-])[C@@H](O)C(=O)NCCC(=O)NCCS
- H2O (WATER; mnx:WATER), H2O, charge 0, SMILES [H]O[H]
EC numbers: 2.3.1.252 (mycolipanoate synthase)

The same reaction in each source database:
- MetaCyc RXN-17254: a long-chain fatty acyl-CoA + 3 (S)-methylmalonyl-CoA + 6 NADPH + 6 H+ + a holo mycolipanoic acid synthase => a mycolipanoyl-[mycolipanoic acid synthase] + 4 coenzyme A + 3 CO2 + 6 NADP+ + 3 H2O
